RHEA:52444: phosphatidyl-myo-inositol dimannoside synthase

Enzyme classification: EC 2.4.1.346, phosphatidyl-myo-inositol dimannoside synthase
Equation: a 1,2-diacyl-sn-glycero-3-phospho-[alpha-D-6-acyl-mannopyranosyl-(1<->6)-D-myo-inositol] + GDP-alpha-D-mannose = a 2-O-(alpha-D-mannosyl)-6-O-(6-O-acyl-alpha-D-mannosyl)-1-phosphatidyl-1D-myo-inositol + GDP + H(+)
Participants:
- a 1,2-diacyl-sn-glycero-3-phospho-[alpha-D-6-acyl-mannopyranosyl-(1<->6)-D-myo-inositol] [phosphatidyl-myo-inositol 6-acylmannoside(1−)]: CHEBI:88053; formula C18H25O19PR3, charge -1; SMILES [1*]C(=O)O[C@H](COC([2*])=O)COP(=O)([O-])O[C@H]1[C@H](O)[C@@H](O)[C@H](O)[C@@H](O)[C@H]1O[C@H]1O[C@H](COC([3*])=O)[C@@H](O)[C@H](O)[C@@H]1O
- GDP-alpha-D-mannose [GDP-α-D-mannose(2−)]: CHEBI:57527; formula C16H23N5O16P2, charge -2; SMILES Nc1nc2c(ncn2[C@@H]2O[C@H](COP(=O)([O-])OP(=O)([O-])O[C@H]3O[C@H](CO)[C@@H](O)[C@H](O)[C@@H]3O)[C@@H](O)[C@H]2O)c(=O)[nH]1
- a 2-O-(alpha-D-mannosyl)-6-O-(6-O-acyl-alpha-D-mannosyl)-1-phosphatidyl-1D-myo-inositol [2-O-(α-D-mannopyranosyl)-6-O-(6-acyl-α-D-mannopyranosyl)-1-phosphatidyl-1D-myo-inositol(1−)]: CHEBI:136625; formula C24H35O24PR3, charge -1; SMILES *C(=O)OC[C@H](COP(=O)([O-])O[C@@H]1[C@H](O[C@H]2O[C@H](COC(*)=O)[C@@H](O)[C@H](O)[C@@H]2O)[C@H](O)[C@@H](O)[C@H](O)[C@H]1O[C@H]1O[C@H](CO)[C@@H](O)[C@H](O)[C@@H]1O)OC(*)=O
- GDP [GDP(3−)]: CHEBI:58189; formula C10H12N5O11P2, charge -3; SMILES Nc1nc2c(ncn2[C@@H]2O[C@H](COP(=O)([O-])OP(=O)([O-])[O-])[C@@H](O)[C@H]2O)c(=O)[nH]1
- H(+) [hydron]: CHEBI:15378; formula H, charge 1; SMILES [H+]
Reaction SMILES (left to right): [1*]C(=O)O[C@H](COC([2*])=O)COP(=O)([O-])O[C@H]1[C@H](O)[C@@H](O)[C@H](O)[C@@H](O)[C@H]1O[C@H]1O[C@H](COC([3*])=O)[C@@H](O)[C@H](O)[C@@H]1O.NC1=NC2=C(N=CN2[C@@H]2O[C@H](COP(=O)([O-])OP(=O)([O-])O[C@H]3O[C@H](CO)[C@@H](O)[C@H](O)[C@@H]3O)[C@@H](O)[C@H]2O)C(=O)N1>>*C(=O)OC[C@H](COP(=O)([O-])O[C@@H]1[C@H](O[C@H]2O[C@H](COC(*)=O)[C@@H](O)[C@H](O)[C@@H]2O)[C@H](O)[C@@H](O)[C@H](O)[C@H]1O[C@H]1O[C@H](CO)[C@@H](O)[C@H](O)[C@@H]1O)OC(*)=O.NC1=NC2=C(N=CN2[C@@H]2O[C@H](COP(=O)([O-])OP(=O)([O-])[O-])[C@@H](O)[C@H]2O)C(=O)N1.[H+]
Status: approved, chemically balanced.

Enzymes curated in Swiss-Prot (4 proteins, 4 organisms):
- Mycolicibacterium smegmatis (strain ATCC 700084 / mc(2)155) (Mycobacterium smegmatis): pimB, GDP-mannose-dependent alpha-(1-6)-phosphatidylinositol monomannoside mannosyltransferase (A0R043; experimental; PMID:19638342)
- Corynebacterium glutamicum (strain ATCC 13032 / DSM 20300 / JCM 1318 / BCRC 11384 / CCUG 27702 / LMG 3730 / NBRC 12168 / NCIMB 10025 / NRRL B-2784 / 534): pimB, GDP-mannose-dependent monoacylated alpha-(1-6)-phosphatidylinositol monomannoside mannosyltransferase (Q8NNK8; curator inference; PMID:19395496)
- Mycobacterium tuberculosis (strain ATCC 25618 / H37Rv): pimB, GDP-mannose-dependent alpha-(1-6)-phosphatidylinositol monomannoside mannosyltransferase (P9WMZ3; by similarity)
- Mycobacterium tuberculosis (strain CDC 1551 / Oshkosh): pimB, GDP-mannose-dependent alpha-(1-6)-phosphatidylinositol monomannoside mannosyltransferase (P9WMZ2; by similarity)

Literature: PMID:19638342, PMID:19395496, PMID:20843801
